One subsystem of iEK1008, a genome-scale metabolic model of Mycobacterium tuberculosis H37Rv: 28 reactions and 8 genes.

1. Cytidine kinase (GTP), EC 2.7.1.48, 2.7.1.213
   Cytidine + GTP => CMP + GDP + H+  (cytosol)

2. Guanine deaminase, EC 3.5.4.3
   Guanine + H2O + H+ => Ammonium + Xanthine  (cytosol)

3. Xanthine phosphoribosyltransferase, EC 2.4.2.8, 2.4.2.22
   5-Phospho-alpha-D-ribose 1-diphosphate + Xanthine => Diphosphate + Xanthosine 5'-phosphate  (cytosol)
   Genes: hpt

4. 5'-nucleotidase (XMP), EC 3.1.3.5
   H2O + Xanthosine 5'-phosphate => Phosphate + Xanthosine  (cytosol)

5. Guanine phosphoribosyltransferase, EC 2.4.2.8, 2.4.2.7, 2.4.2.22
   Guanine + 5-Phospho-alpha-D-ribose 1-diphosphate => GMP + Diphosphate  (cytosol)
   Genes: hpt

6. 5'-nucleotidase (GMP), EC 3.1.3.5
   GMP + H2O => Guanosine + Phosphate  (cytosol)

7. Guanosine kinase, EC 2.7.1.73
   ATP + Guanosine => ADP + GMP + H+  (cytosol)

8. Galactose 1 phosphate uridylyltransferase, EC 2.7.7.10, 2.7.7.64
   Alpha-D-Galactose 1-phosphate + H+ + UTP <=> Diphosphate + UDPgalactose  (cytosol)
   Genes: Rv0619 or galT

9. UDPglucose 4-epimerase, EC 5.1.3.2
   UDPglucose <=> UDPgalactose  (cytosol)
   Genes: galE1 or galE2 or galE3

10. 5'-nucleotidase (AMP), EC 3.1.3.5
   AMP + H2O => Adenosine + Phosphate  (cytosol)

11. Adenosine kinase, EC 2.7.1.74, 2.7.1.20
   Adenosine + ATP => ADP + AMP + H+  (cytosol)
   Genes: adoK

12. Adenosine kinase
   Adenosine + GTP => AMP + GDP + H+  (cytosol)
   Genes: adoK

13. Adenosine kinase
   Adenosine + DGTP => AMP + DGDP + H+  (cytosol)
   Genes: adoK

14. 5'-nucleotidase (dGMP), EC 3.1.3.5, 3.1.3.89
   DGMP + H2O => Deoxyguanosine + Phosphate  (cytosol)

15. Nucleoside triphosphate pyrophosphorylase (gtp), EC 3.6.1.8, 3.6.1.-, 3.6.1.9
   GTP + H2O => GMP + H+ + Diphosphate  (cytosol)

16. Nucleoside triphosphate pyrophosphorylase (dctp), EC 3.6.1.9, 3.6.1.12, 3.6.1.65
   DCTP + H2O => DCMP + H+ + Diphosphate  (cytosol)

17. 5'-nucleotidase (dCMP), EC 3.1.3.5, 3.1.3.89
   DCMP + H2O => Deoxycytidine + Phosphate  (cytosol)

18. Nucleoside triphosphate pyrophosphorylase (datp), EC 3.6.1.19, 3.6.1.9
   DATP + H2O => DAMP + H+ + Diphosphate  (cytosol)

19. Deoxyadenylate kinase, EC 2.7.4.11, 2.7.4.13, 2.7.4.3
   ATP + DAMP <=> ADP + DADP  (cytosol)

20. 5'-nucleotidase (dAMP), EC 3.1.3.5, 3.1.3.89
   DAMP + H2O => Deoxyadenosine + Phosphate  (cytosol)

21. Deoxyadenosine deaminase, EC 3.5.4.4
   Deoxyadenosine + H2O + H+ => Deoxyinosine + Ammonium  (cytosol)

22. Nucleoside triphosphate pyrophosphorylase (dttp), EC 3.6.1.19, 3.6.1.9
   DTTP + H2O => DTMP + H+ + Diphosphate  (cytosol)

23. 5'-nucleotidase (dTMP), EC 3.1.3.35, 3.1.3.89, 3.1.3.5
   DTMP + H2O => Phosphate + Thymidine  (cytosol)

24. Thymidine kinase (ATP:thymidine), EC 2.7.1.145, 2.7.1.21
   ATP + Thymidine => ADP + DTMP + H+  (cytosol)

25. Nucleoside triphosphate pyrophosphorylase (utp), EC 3.6.1.8, 3.6.1.9
   H2O + UTP => H+ + Diphosphate + UMP  (cytosol)

26. UDPglucose 6-dehydrogenase, EC 1.1.1.22
   H2O + 2 NAD+ + UDPglucose => 3 H+ + 2 NADH + UDP-D-glucuronate  (cytosol)
   Genes: udgA

27. Insosine kinase, EC 2.7.1.73
   ATP + Inosine => ADP + H+ + IMP  (cytosol)

28. 5'-nucleotidase (IMP), EC 3.1.3.5, 3.1.3.99
   H2O + IMP => Inosine + Phosphate  (cytosol)

Genes: adoK, hpt, Rv0619, galT, galE1, galE2, galE3, udgA

Subsystem: Nucleotide Salvage Pathway